Phenolphthalein
KEGG compound C14286
Also called: 3,3-Bis(4-hydroxyphenyl)phthalide

Properties
* Formula: C20H14O4
* Exact mass: 318.0892
* Mol weight: 318.32

Comment
* Same as: D05456

Cross-references
* CAS: 77-09-8
* PubChem: 17395286
* PDB-CCD: FGT[PDBj]
* NIKKAJI: J4.502K
